YPT10 (SGD:S000000468)
Organism: Saccharomyces cerevisiae S288C
Type: Gene Ontology causal activity model

Annotated activities:
- YPT10 has guanyl nucleotide binding [PMID 10394895]
- YPT10 acts in Golgi organization [PMID 10394895]
Other statements:
- YPT10 (located in cytoplasm) [PMID 14562095]
- YPT10 (located in fungal-type vacuole membrane) [PMID 26928762]